Text mining of the figure suggests these Homo sapiens genes: CD44, EGFR, MST1, SAV1, LATS1, LATS2

Caption: The convergence of several upstream adhesion receptors regulates Merlin (Mer) activation and subsequently controls downstream mitogenic pathways. (A) The assembly of cell-to-cell adhesions and CD44 activation by hyaluronic-acid-rich matrix activates MYPT1, which dephosphorylates Merlin Ser 518 and maintains it in a closed and active conformation. Conversely, in sparse cells exposed to growth factors, integrins and receptor tyrosine kinases activate PAK, phosphorylating Ser 518. PKA—activated by increased cAMP—also phosphorylates Ser 518. (B) Merlin can affect a variety of mitogenic signalling pathways, including Rac–PAK signalling, mTORC1, EGFR–Ras–ERK and the PI3K–Akt pathway. In addition, Merlin contributes to the activation of the Hippo tumour-suppressor pathway. The active form of Merlin can enter the nucleus, bind to and inactivate the E3 ubiquitin ligase CRL4DCAF1. Akt, protein kinase B; cAMP, cyclic AMP; CRL4, cullin-ring E3 ligase 4; DCAF1, DDB1- and CUL4-associated factor 1; EGFR, epidermal growth factor receptor; ERK, extracellular-signal-regulated kinase; mTORC1, mammalian target of Rapamycin complex 1; MYPT1, myosin phosphatase targeting subunit 1; PAK, p21-activated kinase; PI3K, phosphatidylinositol 3-kinase; PKA, protein kinase A; Rac, Ras-related C3 botulinum toxin substrate; Ras, rat sarcoma.
Paper: Merlin: a tumour suppressor with functions at the cell cortex and in the nucleus. Wei Li, et al. EMBO Rep. 2012 Mar;13(3):204-215. PMC3323126, F3
Pathway figure: Merlin: a tumour suppressor with functions at the cell cortex and in the nucleus
